Overall mechanisms of hepatitis B virus escape from host-related immunity with a focus on the role of class I alfa-mannosidases via the PPAR-alfa pathway
Hepatitis B virus upregulates host expression of α-1,2-mannosidases via the PPARα pathway. Song Hu, et al. World J Gastroenterol. 2016 Nov 21;22(43):9534-9543. PMC5116597, Figure 5

Overall mechanisms of hepatitis B virus escape from host-related immunity with a focus on the role of class I alfa-mannosidases via the PPAR-alfa pathway. Hepatitis B virus infection increases the expression of class I alfa-mannosidases via the PPARα signaling pathway. The surface of HBV envelope proteins could be glycosylated by the class I alfa-mannosidases. In turn, DC-SIGN can no longer recognize the HBV glycoprotein coat, allowing the virus to escape from immune attack. NTCP: Sodium taurocholate cotransporting polypeptide; ER-Golgi: Endoplasmic reticulum and/or Golgi; GlcNAc: N-acetyl-d-glucosamine.

Automatic matches of the figure's words to Homo sapiens gene names (unchecked): PPARA, CD209, SLC10A1
